MTHFD2-mediated NADPH homeostasis in maintaining mitochondrial function and mitophagy in NSCs after ICH
MTHFD2 modulates neural stem cell proliferation and apoptosis after intracerebral hemorrhage by regulating mitochondrial NADPH homeostasis. Yikui Liu, et al. J Transl Med. 2026;24(NA). PMC13107813, F7

Schematic illustration of MTHFD2-mediated NADPH homeostasis in maintaining mitochondrial function and mitophagy in NSCs after ICH. Following ICH, hippocampal NSCs experience endoplasmic reticulum stress (ERS), which activates the PERK/ATF4 signaling pathway. Activation of ATF4 leads to the transcriptional upregulation of MTHFD2, a key mitochondrial enzyme essential for NADPH production. MTHFD2 maintains intracellular NADPH levels and supports redox homeostasis within NSCs. By sustaining adequate NADPH supply, MTHFD2 preserves mitochondrial integrity and morphology, promotes mitophagy, and enhances NSC survival under ICH-induced stress conditions. This schematic highlights the crucial role of MTHFD2-mediated metabolic regulation in maintaining NSC function and mitigating cognitive deficits following brain injury

Possible Homo sapiens genes, matched automatically to the figure's text: COL4A2, HSPA5, EIF2AK3, ATF4, MTHFD2, DECR1, DCDC2
